HSV-mediated Transfer of Artemin Overcomes Myelin Inhibition to Improve Outcome After Spinal Cord Injury
HSV-mediated Transfer of Artemin Overcomes Myelin Inhibition to Improve Outcome After Spinal Cord Injury. Zhigang Zhou, et al. Mol Ther. 2009 Jul;17(7):1173-1179. PMC2835217, Figure 9

Schematic representation of the artemin pathway in neurons. cAMP, cyclic adenosine monophosphate; CREB, cAMP response element binding protein; GFR α, glial cell line–derived neurotrophic factor family receptor α; PKA, protein kinase A.

Automatic matches of the figure's words to Homo sapiens gene names (unchecked): RET, PRKAR2B, PRKAR2A, RHOA, PRKAR1A, PRKACB, RTN4R, PRKACG, PRKACA, PRKAR1B
